One subsystem of OptFlux repository model iYali4, a genome-scale metabolic model of Yarrowia lipolytica CLIB122: 11 reactions.

1. lignoceric acid transport, cell envelope-ER membrane
   lignoceric acid_C24H48O2 [cell envelope] <=> lignoceric acid_C24H48O2 [endoplasmic reticulum membrane]

2. cerotic acid transport, cell envelope-ER membrane
   cerotic acid_C26H52O2 [cell envelope] <=> cerotic acid_C26H52O2 [endoplasmic reticulum membrane]

3. zymosteryl palmitoleate transport, ER membrane-cell envelope
   zymosteryl palmitoleate_C43H72O2 [endoplasmic reticulum membrane] <=> zymosteryl palmitoleate_C43H72O2 [cell envelope]

4. zymosteryl oleate transport, ER membrane-cell envelope
   zymosteryl oleate_C45H76O2 [endoplasmic reticulum membrane] <=> zymosteryl oleate_C45H76O2 [cell envelope]

5. 1-phosphatidyl-1D-myo-inositol transport, ER membrane-cell envelope
   1-phosphatidyl-1D-myo-inositol [endoplasmic reticulum membrane] <=> 1-phosphatidyl-1D-myo-inositol [cell envelope]

6. phosphatidylcholine transport, ER membrane-cell envelope
   phosphatidylcholine_C10H18NO8PR2 [endoplasmic reticulum membrane] <=> phosphatidylcholine_C10H18NO8PR2 [cell envelope]

7. phosphatidylethanolamine transport, ER membrane-cell envelope
   phosphatidylethanolamine_C7H12NO8PR2 [endoplasmic reticulum membrane] <=> phosphatidylethanolamine_C7H12NO8PR2 [cell envelope]

8. phosphatidyl-L-serine transport, ER membrane-cell envelope
   phosphatidyl-L-serine_C8H11NO10PR2 [endoplasmic reticulum membrane] <=> phosphatidyl-L-serine_C8H11NO10PR2 [cell envelope]

9. phosphatidate transport, cell envelope-ER membrane
   phosphatidate [cell envelope] <=> phosphatidate [endoplasmic reticulum membrane]

10. 1-phosphatidyl-1D-myo-inositol 4-phosphate transport, cell envelope-ER membrane
   1-phosphatidyl-1D-myo-inositol 4-phosphate [cell envelope] <=> 1-phosphatidyl-1D-myo-inositol 4-phosphate [endoplasmic reticulum membrane]

11. 1-phosphatidyl-1D-myo-inositol 4,5-bisphosphate transport, cell envelope-ER membrane
   1-phosphatidyl-1D-myo-inositol 4,5-bisphosphate [cell envelope] <=> 1-phosphatidyl-1D-myo-inositol 4,5-bisphosphate [endoplasmic reticulum membrane]

Subsystem: Transport, ER membrane to cell envelope